Particulate Matter (part 4 of 12)
Rattus norvegicus, Comparative Toxicogenomics Database, MeSH D052638

- [Oxygen deficiency co-treated with Blood Glucose deficiency co-treated with Particulate Matter] results in increased expression of EMP1 mRNA (PMID 33729688)
- diphenyldiselenide inhibits the reaction [[Vehicle Emissions results in increased abundance of Particulate Matter] which results in increased expression of ENO2 mRNA] (PMID 36174737)
- [Oxygen deficiency co-treated with Blood Glucose deficiency co-treated with Particulate Matter] results in increased expression of ENO2 mRNA (PMID 33729688)
- [Vehicle Emissions results in increased abundance of Particulate Matter] which results in increased expression of ENO2 mRNA (PMID 36174737)
- [Oxygen deficiency co-treated with Blood Glucose deficiency co-treated with Particulate Matter] results in increased expression of ENPP3 mRNA (PMID 33729688)
- [Oxygen deficiency co-treated with Blood Glucose deficiency co-treated with Particulate Matter] results in increased expression of ENTPD7 mRNA (PMID 33729688)
- [Oxygen deficiency co-treated with Blood Glucose deficiency co-treated with Particulate Matter] results in increased expression of EPCAM mRNA (PMID 33729688)
- [dan-shen root extract co-treated with Andrographis paniculata extract] inhibits the reaction [[Oxygen deficiency co-treated with Blood Glucose deficiency co-treated with Particulate Matter] results in decreased expression of EPHX1 mRNA] (PMID 33729688)
- [Oxygen deficiency co-treated with Blood Glucose deficiency co-treated with Particulate Matter] results in decreased expression of EPHX1 mRNA (PMID 33729688)
- [Oxygen deficiency co-treated with Blood Glucose deficiency co-treated with Particulate Matter] results in decreased expression of EPHX2 mRNA (PMID 33729688)
- [dan-shen root extract co-treated with Andrographis paniculata extract] inhibits the reaction [[Oxygen deficiency co-treated with Blood Glucose deficiency co-treated with Particulate Matter] results in decreased expression of EPSTI1 mRNA] (PMID 33729688)
- [Oxygen deficiency co-treated with Blood Glucose deficiency co-treated with Particulate Matter] results in decreased expression of EPSTI1 mRNA (PMID 33729688)
- [Air Pollutants results in increased abundance of [Particulate Matter co-treated with Ozone]] which results in decreased methylation of ERCC1 gene (PMID 36423397)
- [Air Pollutants results in increased abundance of [Particulate Matter co-treated with Ozone]] which results in increased expression of ERCC1 mRNA (PMID 36423397)
- [Oxygen deficiency co-treated with Blood Glucose deficiency co-treated with Particulate Matter] results in increased expression of ERCC1 mRNA (PMID 33729688)
- [Air Pollutants results in increased abundance of [Particulate Matter co-treated with Ozone]] which results in increased expression of ERCC6 mRNA (PMID 36423397)
- [Oxygen deficiency co-treated with Blood Glucose deficiency co-treated with Particulate Matter] results in increased expression of EREG mRNA (PMID 33729688)
- [Oxygen deficiency co-treated with Blood Glucose deficiency co-treated with Particulate Matter] results in increased expression of ERO1A mRNA (PMID 33729688)
- [Oxygen deficiency co-treated with Blood Glucose deficiency co-treated with Particulate Matter] results in increased expression of ERP27 mRNA (PMID 33729688)
- [Oxygen deficiency co-treated with Blood Glucose deficiency co-treated with Particulate Matter] results in increased expression of ERRFI1 mRNA (PMID 33729688)
- [Air Pollutants results in increased abundance of Particulate Matter] which results in decreased expression of ESR1 mRNA (PMID 30245447)
- [Air Pollutants results in increased abundance of Particulate Matter] which results in decreased expression of ESR1 protein (PMID 30245447)
- [Air Pollutants results in increased abundance of Particulate Matter] which results in increased methylation of ESR1 promoter (PMID 30245447)
- [Oxygen deficiency co-treated with Blood Glucose deficiency co-treated with Particulate Matter] results in increased expression of ESYT2 mRNA (PMID 33729688)
- [Air Pollutants results in increased abundance of Particulate Matter] which results in increased expression of EXD1 mRNA (PMID 28106813)
- [Oxygen deficiency co-treated with Blood Glucose deficiency co-treated with Particulate Matter] results in decreased expression of F10 mRNA (PMID 33729688)
- [Air Pollutants results in increased abundance of Particulate Matter] which results in increased expression of F13A1 mRNA (PMID 28106813)
- [Oxygen deficiency co-treated with Blood Glucose deficiency co-treated with Particulate Matter] results in increased expression of F13A1 mRNA (PMID 33729688)
- [Oxygen deficiency co-treated with Blood Glucose deficiency co-treated with Particulate Matter] results in increased expression of F2RL2 mRNA (PMID 33729688)
- [Air Pollutants results in increased abundance of Particulate Matter] which results in increased expression of F3 mRNA (PMID 25119738)
- [Oxygen deficiency co-treated with Blood Glucose deficiency co-treated with Particulate Matter] results in increased expression of FAM105A mRNA (PMID 33729688)
- [dan-shen root extract co-treated with Andrographis paniculata extract] inhibits the reaction [[Oxygen deficiency co-treated with Blood Glucose deficiency co-treated with Particulate Matter] results in decreased expression of FAM111A mRNA] (PMID 33729688)
- [Oxygen deficiency co-treated with Blood Glucose deficiency co-treated with Particulate Matter] results in decreased expression of FAM111A mRNA (PMID 33729688)
- [Oxygen deficiency co-treated with Blood Glucose deficiency co-treated with Particulate Matter] results in increased expression of FAM129B mRNA (PMID 33729688)
- [Oxygen deficiency co-treated with Blood Glucose deficiency co-treated with Particulate Matter] results in increased expression of FAM167A mRNA (PMID 33729688)
- [Oxygen deficiency co-treated with Blood Glucose deficiency co-treated with Particulate Matter] results in decreased expression of FAM184B mRNA (PMID 33729688)
- [Air Pollutants results in increased abundance of Particulate Matter] which results in decreased expression of FAM46B mRNA (PMID 28106813)
- [Oxygen deficiency co-treated with Blood Glucose deficiency co-treated with Particulate Matter] results in decreased expression of FAM81A mRNA (PMID 33729688)
- [Oxygen deficiency co-treated with Blood Glucose deficiency co-treated with Particulate Matter] results in decreased expression of FBLN1 mRNA (PMID 33729688)
- [Ovalbumin affects the susceptibility to Particulate Matter] which results in increased expression of FBN1 mRNA (PMID 19176365)
- [Particulate Matter co-treated with Ovalbumin] results in increased expression of FBN1 mRNA (PMID 19176365)
- [Oxygen deficiency co-treated with Blood Glucose deficiency co-treated with Particulate Matter] results in decreased expression of FBXO32 mRNA (PMID 33729688)
- [dan-shen root extract co-treated with Andrographis paniculata extract] inhibits the reaction [[Oxygen deficiency co-treated with Blood Glucose deficiency co-treated with Particulate Matter] results in decreased expression of FBXO39 mRNA] (PMID 33729688)
- [Oxygen deficiency co-treated with Blood Glucose deficiency co-treated with Particulate Matter] results in decreased expression of FBXO39 mRNA (PMID 33729688)
- [dan-shen root extract co-treated with Andrographis paniculata extract] inhibits the reaction [[Oxygen deficiency co-treated with Blood Glucose deficiency co-treated with Particulate Matter] results in decreased expression of FBXW10 mRNA] (PMID 33729688)
- [Oxygen deficiency co-treated with Blood Glucose deficiency co-treated with Particulate Matter] results in decreased expression of FBXW10 mRNA (PMID 33729688)
- [Oxygen deficiency co-treated with Blood Glucose deficiency co-treated with Particulate Matter] results in increased expression of FCAR mRNA (PMID 33729688)
- [Particulate Matter co-treated with Ovalbumin] results in increased expression of FCER1A mRNA (PMID 19176365)
- [Air Pollutants results in increased abundance of Particulate Matter] which results in increased expression of FCER2 mRNA (PMID 28106813)
- [Oxygen deficiency co-treated with Blood Glucose deficiency co-treated with Particulate Matter] results in increased expression of FCGR2B mRNA (PMID 33729688)
- [dan-shen root extract co-treated with Andrographis paniculata extract] inhibits the reaction [[Oxygen deficiency co-treated with Blood Glucose deficiency co-treated with Particulate Matter] results in decreased expression of FCGR3A mRNA] (PMID 33729688)
- [Oxygen deficiency co-treated with Blood Glucose deficiency co-treated with Particulate Matter] results in decreased expression of FCGR3A mRNA (PMID 33729688)
- [dan-shen root extract co-treated with Andrographis paniculata extract] inhibits the reaction [[Oxygen deficiency co-treated with Blood Glucose deficiency co-treated with Particulate Matter] results in decreased expression of FCRL2 mRNA] (PMID 33729688)
- [Oxygen deficiency co-treated with Blood Glucose deficiency co-treated with Particulate Matter] results in decreased expression of FCRL2 mRNA (PMID 33729688)
- [Oxygen deficiency co-treated with Blood Glucose deficiency co-treated with Particulate Matter] results in increased expression of FERMT3 mRNA (PMID 33729688)
- [Oxygen deficiency co-treated with Blood Glucose deficiency co-treated with Particulate Matter] results in increased expression of FETUB mRNA (PMID 33729688)
- [Oxygen deficiency co-treated with Blood Glucose deficiency co-treated with Particulate Matter] results in increased expression of FFAR2 mRNA (PMID 33729688)
- [Oxygen deficiency co-treated with Blood Glucose deficiency co-treated with Particulate Matter] results in increased expression of FGD3 mRNA (PMID 33729688)
- [Air Pollutants results in increased abundance of Particulate Matter] which results in decreased expression of FGD4 mRNA (PMID 33194559)
- [Oxygen deficiency co-treated with Blood Glucose deficiency co-treated with Particulate Matter] results in decreased expression of FGF11 mRNA (PMID 33729688)
- [Oxygen deficiency co-treated with Blood Glucose deficiency co-treated with Particulate Matter] results in decreased expression of FGF12 mRNA (PMID 33729688)
- [Oxygen deficiency co-treated with Blood Glucose deficiency co-treated with Particulate Matter] results in increased expression of FGF23 mRNA (PMID 33729688)
- [Oxygen deficiency co-treated with Blood Glucose deficiency co-treated with Particulate Matter] results in increased expression of FGL2 mRNA (PMID 33729688)
- [Oxygen deficiency co-treated with Blood Glucose deficiency co-treated with Particulate Matter] results in increased expression of FGR mRNA (PMID 33729688)
- [Oxygen deficiency co-treated with Blood Glucose deficiency co-treated with Particulate Matter] results in increased expression of FHAD1 mRNA (PMID 33729688)
- [Oxygen deficiency co-treated with Blood Glucose deficiency co-treated with Particulate Matter] results in increased expression of FHL1 mRNA (PMID 33729688)
- [Oxygen deficiency co-treated with Blood Glucose deficiency co-treated with Particulate Matter] results in decreased expression of FHOD3 mRNA (PMID 33729688)
- [Air Pollutants results in increased abundance of Particulate Matter] which results in decreased expression of FICD mRNA (PMID 28106813)
- [Oxygen deficiency co-treated with Blood Glucose deficiency co-treated with Particulate Matter] results in increased expression of FJX1 mRNA (PMID 33729688)
- [[Vehicle Emissions results in increased abundance of Air Pollutants] which results in increased abundance of Particulate Matter] which results in increased expression of FKBP5 mRNA (PMID 35867597)
- [Oxygen deficiency co-treated with Blood Glucose deficiency co-treated with Particulate Matter] results in increased expression of FLNC mRNA (PMID 33729688)
- [Oxygen deficiency co-treated with Blood Glucose deficiency co-treated with Particulate Matter] results in increased expression of FLRT1 mRNA (PMID 33729688)
- [Smoke results in increased abundance of Particulate Matter] which results in increased expression of FLT1 protein (PMID 38750704)
- [Smoke results in increased abundance of Particulate Matter] which affects the expression of FLT2 mRNA (PMID 38750704)
- [Oxygen deficiency co-treated with Blood Glucose deficiency co-treated with Particulate Matter] results in increased expression of FN1 mRNA (PMID 33729688)
- [Ovalbumin affects the susceptibility to Particulate Matter] which results in increased expression of FNDC1 mRNA (PMID 19176365)
- [Oxygen deficiency co-treated with Blood Glucose deficiency co-treated with Particulate Matter] results in decreased expression of FNDC1 mRNA (PMID 33729688)
- [Air Pollutants results in increased abundance of Particulate Matter] which results in decreased expression of FNDC3B mRNA (PMID 28106813)
- [Oxygen deficiency co-treated with Blood Glucose deficiency co-treated with Particulate Matter] results in increased expression of FOSB mRNA (PMID 33729688)
- [Oxygen deficiency co-treated with Blood Glucose deficiency co-treated with Particulate Matter] results in increased expression of FOSL1 mRNA (PMID 33729688)
- [Oxygen deficiency co-treated with Blood Glucose deficiency co-treated with Particulate Matter] results in increased expression of FOSL2 mRNA (PMID 33729688)
- [dan-shen root extract co-treated with Andrographis paniculata extract] inhibits the reaction [[Oxygen deficiency co-treated with Blood Glucose deficiency co-treated with Particulate Matter] results in decreased expression of FOXM1 mRNA] (PMID 33729688)
- [Oxygen deficiency co-treated with Blood Glucose deficiency co-treated with Particulate Matter] results in decreased expression of FOXM1 mRNA (PMID 33729688)
- [Air Pollutants results in increased abundance of Particulate Matter] which results in decreased expression of FRAS1 mRNA (PMID 28106813)
- [Oxygen deficiency co-treated with Blood Glucose deficiency co-treated with Particulate Matter] results in increased expression of FRMD3 mRNA (PMID 33729688)
- [Oxygen deficiency co-treated with Blood Glucose deficiency co-treated with Particulate Matter] results in increased expression of FST mRNA (PMID 33729688)
- [Oxygen deficiency co-treated with Blood Glucose deficiency co-treated with Particulate Matter] results in increased expression of FSTL3 mRNA (PMID 33729688)
- [Air Pollutants results in increased abundance of Particulate Matter] which results in decreased expression of FZD4 mRNA (PMID 28106813)
- [dan-shen root extract co-treated with Andrographis paniculata extract] inhibits the reaction [[Oxygen deficiency co-treated with Blood Glucose deficiency co-treated with Particulate Matter] results in decreased expression of GABRB2 mRNA] (PMID 33729688)
- [Oxygen deficiency co-treated with Blood Glucose deficiency co-treated with Particulate Matter] results in decreased expression of GABRB2 mRNA (PMID 33729688)
- [Air Pollutants results in increased abundance of Particulate Matter] which affects the expression of GABRP mRNA (PMID 28106813)
- [Oxygen deficiency co-treated with Blood Glucose deficiency co-treated with Particulate Matter] results in increased expression of GADD45G mRNA (PMID 33729688)
- [Oxygen deficiency co-treated with Blood Glucose deficiency co-treated with Particulate Matter] results in increased expression of GALNT14 mRNA (PMID 33729688)
- [Oxygen deficiency co-treated with Blood Glucose deficiency co-treated with Particulate Matter] results in increased expression of GALNT3 mRNA (PMID 33729688)
- [Oxygen deficiency co-treated with Blood Glucose deficiency co-treated with Particulate Matter] results in increased expression of GAR1 mRNA (PMID 33729688)
- Particulate Matter promotes the reaction [Homocysteine results in decreased expression of GATA4 protein] (PMID 27203204)
- [dan-shen root extract co-treated with Andrographis paniculata extract] inhibits the reaction [[Oxygen deficiency co-treated with Blood Glucose deficiency co-treated with Particulate Matter] results in decreased expression of GBP2 mRNA] (PMID 33729688)
- [Oxygen deficiency co-treated with Blood Glucose deficiency co-treated with Particulate Matter] results in decreased expression of GBP2 mRNA (PMID 33729688)
- [Oxygen deficiency co-treated with Blood Glucose deficiency co-treated with Particulate Matter] results in decreased expression of GBP3 mRNA (PMID 33729688)
- [dan-shen root extract co-treated with Andrographis paniculata extract] inhibits the reaction [[Oxygen deficiency co-treated with Blood Glucose deficiency co-treated with Particulate Matter] results in decreased expression of GBP4 mRNA] (PMID 33729688)
- [Oxygen deficiency co-treated with Blood Glucose deficiency co-treated with Particulate Matter] results in decreased expression of GBP4 mRNA (PMID 33729688)
- [dan-shen root extract co-treated with Andrographis paniculata extract] inhibits the reaction [[Oxygen deficiency co-treated with Blood Glucose deficiency co-treated with Particulate Matter] results in decreased expression of GBP5 mRNA] (PMID 33729688)
- [Oxygen deficiency co-treated with Blood Glucose deficiency co-treated with Particulate Matter] results in decreased expression of GBP5 mRNA (PMID 33729688)
- [Oxygen deficiency co-treated with Blood Glucose deficiency co-treated with Particulate Matter] results in decreased expression of GBP6 mRNA (PMID 33729688)
- [dan-shen root extract co-treated with Andrographis paniculata extract] inhibits the reaction [[Oxygen deficiency co-treated with Blood Glucose deficiency co-treated with Particulate Matter] results in decreased expression of GBP7 mRNA] (PMID 33729688)
- [Oxygen deficiency co-treated with Blood Glucose deficiency co-treated with Particulate Matter] results in decreased expression of GBP7 mRNA (PMID 33729688)
- [Oxygen deficiency co-treated with Blood Glucose deficiency co-treated with Particulate Matter] results in increased expression of GDF15 mRNA (PMID 33729688)
- [Oxygen deficiency co-treated with Blood Glucose deficiency co-treated with Particulate Matter] results in increased expression of GDF6 mRNA (PMID 33729688)
- diphenyldiselenide inhibits the reaction [[Vehicle Emissions results in increased abundance of Particulate Matter] which results in increased expression of GFAP mRNA] (PMID 36174737)
- [Vehicle Emissions results in increased abundance of Particulate Matter] which results in increased expression of GFAP mRNA (PMID 36174737)
- [Oxygen deficiency co-treated with Blood Glucose deficiency co-treated with Particulate Matter] results in increased expression of GJB2 mRNA (PMID 33729688)
- [Air Pollutants results in increased abundance of Particulate Matter] which results in decreased expression of GLI3 mRNA (PMID 28106813)
- [Oxygen deficiency co-treated with Blood Glucose deficiency co-treated with Particulate Matter] results in increased expression of GLIPR1 mRNA (PMID 33729688)
- [Oxygen deficiency co-treated with Blood Glucose deficiency co-treated with Particulate Matter] results in increased expression of GLRX mRNA (PMID 33729688)
- [Air Pollutants results in increased abundance of Particulate Matter] which results in increased expression of GLYCAM1 mRNA (PMID 28106813)
- [Oxygen deficiency co-treated with Blood Glucose deficiency co-treated with Particulate Matter] results in increased expression of GMFG mRNA (PMID 33729688)
- RGS2 protein inhibits the reaction [Particulate Matter results in increased expression of GNA11 protein] (PMID 38777097)
- [Air Pollutants results in increased abundance of Particulate Matter] which results in decreased expression of GNAO1 mRNA (PMID 28106813)
- RGS2 protein inhibits the reaction [Particulate Matter results in increased expression of GNAQ protein] (PMID 38777097)
- [Air Pollutants results in increased abundance of Particulate Matter] which results in increased expression of GNG10 mRNA (PMID 28106813)
- [Oxygen deficiency co-treated with Blood Glucose deficiency co-treated with Particulate Matter] results in increased expression of GNG12 mRNA (PMID 33729688)
- [Air Pollutants results in increased abundance of Particulate Matter] which results in increased expression of GP2 mRNA (PMID 28106813)
- [Air Pollutants results in increased abundance of Particulate Matter] which results in decreased expression of GPR137B mRNA (PMID 28106813)
- [Oxygen deficiency co-treated with Blood Glucose deficiency co-treated with Particulate Matter] results in decreased expression of GPR155 mRNA (PMID 33729688)
- [Oxygen deficiency co-treated with Blood Glucose deficiency co-treated with Particulate Matter] results in decreased expression of GPR157 mRNA (PMID 33729688)
- [Oxygen deficiency co-treated with Blood Glucose deficiency co-treated with Particulate Matter] results in increased expression of GPRC5A mRNA (PMID 33729688)
- [Oxygen deficiency co-treated with Blood Glucose deficiency co-treated with Particulate Matter] results in decreased expression of GPRIN3 mRNA (PMID 33729688)
- [Oxygen deficiency co-treated with Blood Glucose deficiency co-treated with Particulate Matter] results in increased expression of GPSM3 mRNA (PMID 33729688)
- [Air Pollutants results in increased abundance of Particulate Matter] which results in decreased expression of GPX4 protein (PMID 37832483)
- [Air Pollutants results in increased abundance of Particulate Matter] which results in increased expression of GREM1 mRNA (PMID 28106813)
- [Oxygen deficiency co-treated with Blood Glucose deficiency co-treated with Particulate Matter] results in increased expression of GREM1 mRNA (PMID 33729688)
- 2-(4-morpholinyl)-8-phenyl-4H-1-benzopyran-4-one inhibits the reaction [peiminine inhibits the reaction [Particulate Matter results in increased cleavage of GSDMD protein]] (PMID 36898572)
- Nigericin inhibits the reaction [peiminine inhibits the reaction [Particulate Matter results in increased cleavage of GSDMD protein]] (PMID 36898572)
- peiminine inhibits the reaction [Particulate Matter results in increased cleavage of GSDMD protein] (PMID 36898572)
- Fenitrothion promotes the reaction [[Vehicle Emissions results in increased abundance of Particulate Matter] which results in increased activity of GSR protein] (PMID 33393722)
- Plant Preparations inhibits the reaction [Fenitrothion promotes the reaction [[Vehicle Emissions results in increased abundance of Particulate Matter] which results in increased activity of GSR protein]] (PMID 33393722)
- Plant Preparations inhibits the reaction [[Vehicle Emissions results in increased abundance of Particulate Matter] promotes the reaction [Fenitrothion results in increased activity of GSR protein]] (PMID 33393722)
- Plant Preparations inhibits the reaction [[Vehicle Emissions results in increased abundance of Particulate Matter] which results in increased activity of GSR protein] (PMID 33393722)
- [Vehicle Emissions results in increased abundance of Particulate Matter] promotes the reaction [Fenitrothion results in increased activity of GSR protein] (PMID 33393722)
- [Vehicle Emissions results in increased abundance of Particulate Matter] which results in increased activity of GSR protein (PMID 33393722)
- [Oxygen deficiency co-treated with Blood Glucose deficiency co-treated with Particulate Matter] results in decreased expression of GVIN1 mRNA (PMID 33729688)
- [Air Pollutants results in increased abundance of Particulate Matter] which affects the expression of H19 mRNA (PMID 28106813)
- [Air Pollutants results in increased abundance of [Particulate Matter co-treated with Ozone]] which results in increased expression of H2AX protein (PMID 36423397)
- [Air Pollutants results in increased abundance of Particulate Matter] which results in decreased expression of H2-Q7-PS1 mRNA (PMID 28106813)
- [Oxygen deficiency co-treated with Blood Glucose deficiency co-treated with Particulate Matter] results in increased expression of HAMP mRNA (PMID 33729688)
- [Oxygen deficiency co-treated with Blood Glucose deficiency co-treated with Particulate Matter] results in increased expression of HAS1 mRNA (PMID 33729688)
- [Oxygen deficiency co-treated with Blood Glucose deficiency co-treated with Particulate Matter] results in increased expression of HAVCR2 mRNA (PMID 33729688)
- [Air Pollutants results in increased abundance of Particulate Matter] which results in decreased expression of HBA-A2 mRNA (PMID 28106813)
- [Air Pollutants results in increased abundance of Particulate Matter] which results in decreased expression of HBE1 mRNA (PMID 28106813)
- [Oxygen deficiency co-treated with Blood Glucose deficiency co-treated with Particulate Matter] results in increased expression of HBEGF mRNA (PMID 33729688)
- [Oxygen deficiency co-treated with Blood Glucose deficiency co-treated with Particulate Matter] results in increased expression of HCAR2 mRNA (PMID 33729688)
- [Oxygen deficiency co-treated with Blood Glucose deficiency co-treated with Particulate Matter] results in decreased expression of HCN2 mRNA (PMID 33729688)
- [Oxygen deficiency co-treated with Blood Glucose deficiency co-treated with Particulate Matter] results in increased expression of HCRTR1 mRNA (PMID 33729688)
- [Oxygen deficiency co-treated with Blood Glucose deficiency co-treated with Particulate Matter] results in increased expression of HELLS mRNA (PMID 33729688)
- [Oxygen deficiency co-treated with Blood Glucose deficiency co-treated with Particulate Matter] results in decreased expression of HELZ2 mRNA (PMID 33729688)
- [dan-shen root extract co-treated with Andrographis paniculata extract] inhibits the reaction [[Oxygen deficiency co-treated with Blood Glucose deficiency co-treated with Particulate Matter] results in decreased expression of HERC6 mRNA] (PMID 33729688)
- [Oxygen deficiency co-treated with Blood Glucose deficiency co-treated with Particulate Matter] results in decreased expression of HERC6 mRNA (PMID 33729688)
- [Cholecalciferol co-treated with Dietary Fats co-treated with Particulate Matter] results in increased expression of HES1 mRNA (PMID 36603807)
- [Cholecalciferol co-treated with Dietary Fats co-treated with Particulate Matter] results in increased expression of HES1 protein (PMID 36603807)
- [[Dietary Fats co-treated with Cholecalciferol] affects the susceptibility to Particulate Matter] which affects the expression of HES1 protein (PMID 39671242)
- N-(N-(3,5-difluorophenacetyl)alanyl)phenylglycine tert-butyl ester affects the reaction [[[Dietary Fats co-treated with Cholecalciferol] affects the susceptibility to Particulate Matter] which affects the expression of HES1 protein] (PMID 39671242)
- [Oxygen deficiency co-treated with Blood Glucose deficiency co-treated with Particulate Matter] results in increased expression of HES2 mRNA (PMID 33729688)
- [Air Pollutants results in increased abundance of Particulate Matter] which results in decreased expression of HGD mRNA (PMID 28106813)
- [Smoke results in increased abundance of Particulate Matter] which affects the expression of HIF1A mRNA (PMID 38750704)
- [Smoke results in increased abundance of Particulate Matter] which results in increased expression of HIF1A protein (PMID 38750704)
- tin mesoporphyrin promotes the reaction [Particulate Matter results in increased expression of HIF1A protein] (PMID 37563788)
- [Ozone co-treated with Particulate Matter] results in increased expression of HIF3A mRNA (PMID 23805001)
- [Oxygen deficiency co-treated with Blood Glucose deficiency co-treated with Particulate Matter] results in increased expression of HILPDA mRNA (PMID 33729688)
- [Air Pollutants results in increased abundance of Particulate Matter] which results in decreased expression of HIPK4 mRNA (PMID 28106813)
- [Oxygen deficiency co-treated with Blood Glucose deficiency co-treated with Particulate Matter] results in decreased expression of HJV mRNA (PMID 33729688)
- [Air Pollutants results in increased abundance of Particulate Matter] which results in decreased expression of HMGB1 protein (PMID 32636363)
- [Air Pollutants results in increased abundance of Particulate Matter] which results in increased expression of HMGB1 protein (PMID 34852269)
- Particulate Matter results in increased expression of and affects the localization of HMGB1 protein (PMID 29233668)
- [dan-shen root extract co-treated with Andrographis paniculata extract] inhibits the reaction [[Oxygen deficiency co-treated with Blood Glucose deficiency co-treated with Particulate Matter] results in decreased expression of HMMR mRNA] (PMID 33729688)
- [Oxygen deficiency co-treated with Blood Glucose deficiency co-treated with Particulate Matter] results in decreased expression of HMMR mRNA (PMID 33729688)
- Acetylcysteine inhibits the reaction [Particulate Matter analog results in increased expression of HMOX1 mRNA] (PMID 12699905)
- Acetylcysteine inhibits the reaction [Particulate Matter analog results in increased expression of HMOX1 protein] (PMID 15541757)
- [Air Pollutants results in increased abundance of [Particulate Matter co-treated with Ozone]] which results in increased expression of HMOX1 mRNA (PMID 36423397)
- [Air Pollutants results in increased abundance of Particulate Matter] which results in increased expression of HMOX1 mRNA (PMID 25119738)
- alpha-Linolenic Acid inhibits the reaction [Particulate Matter promotes the reaction [Cholesterol results in increased expression of HMOX1 mRNA]] (PMID 30672636)
- [Cholesterol co-treated with Particulate Matter] results in increased expression of HMOX1 mRNA (PMID 30672636)
- diphenyldiselenide promotes the reaction [[Vehicle Emissions results in increased abundance of Particulate Matter] which results in increased expression of HMOX1 mRNA] (PMID 36174737)
